Curated chemical-gene interactions, Comparative Toxicogenomics Database
Organism: organism not stated

The compound results in decreased activity of protein:
- LOX (PMID 18635661)

Compound: Aminopropionitrile (MeSH D000629)
